# SLITRK signalling
Organism: Mus musculus
Source: CellChatDB v2

Ligand -> receptor pairs (+ joins subunits):
- Slitrk1 -> Ptprd (secreted signaling; PMID 30648269, 30822649)
- Slitrk1 -> Ptprs (secreted signaling; PMID 30648269, 30822649)
- Slitrk2 -> Ptprd (secreted signaling; PMID 30648269, 30822649)
- Slitrk2 -> Ptprs (secreted signaling; PMID 30648269, 30822649)
- Slitrk3 -> Ptprd (secreted signaling; PMID 30648269, 30822649)
- Slitrk4 -> Ptprs (secreted signaling; PMID 30648269, 30822649)
- Slitrk5 -> Ptprs (secreted signaling; PMID 30648269, 30822649)
- Slitrk6 -> Ptprs (secreted signaling; PMID 30648269, 30822649)

Ligand-side genes: Slitrk1 (SLIT and NTRK-like protein 1); Slitrk2 (SLIT and NTRK-like protein 2); Slitrk3 (SLIT and NTRK-like protein 3); Slitrk4 (SLIT and NTRK-like protein 4); Slitrk5 (SLIT and NTRK-like protein 5); Slitrk6 (SLIT and NTRK-like protein 6)
Receptor genes: Ptprd (Receptor-type tyrosine-protein phosphatase delta); Ptprs (Receptor-type tyrosine-protein phosphatase S)